Data on one enzyme class from the literature (BRENDA) (part 2 of 3)
Reaction: 2 L-glutamate + NADP+ = L-glutamine + 2-oxoglutarate + NADPH + H+

Meister, A. Glutamate synthase from Escherichia coli, Klebsiella aerogenes, and Saccharomyces cerevisiae (1985), Methods Enzymol., 113, 327-337.
Organisms: Escherichia coli, Klebsiella aerogenes
Substrates and products: L-glutamine + 2-oxoglutarate + NADPH + H+ -> L-glutamate + NADP+ (in the reverse reaction ammonia can act instead of glutamine, but more slowly) [Escherichia coli, Klebsiella aerogenes]; glutamine binding site of the enzyme is located on the heavy subunit of the enzyme, preparations of the enzyme that lack flavins or the flavins and iron sulfide catalyze NH3-dependent reaction but not glutamine-dependent reaction [Klebsiella aerogenes]; NH3 + 2-oxoglutarate + NADPH + H+ -> L-glutamate + NADP+ [Escherichia coli, Klebsiella aerogenes]
Cofactors: NADH (no activity with NADH) [Escherichia coli, Klebsiella aerogenes]; NADPH [Escherichia coli, Klebsiella aerogenes]
Inhibitors (-): L-2-Amino-4-oxo-5-chloropentanoic acid (selective inhibitor of glutamine-dependent activity) [Escherichia coli, Klebsiella aerogenes]
KM: 0.012 mM for NADPH [Klebsiella aerogenes]; 0.3 mM for L-glutamine [Klebsiella aerogenes]; 0.3 mM for alpha-ketoglutarate [Klebsiella aerogenes]; 0.5-2 mM for NH4Cl [Klebsiella aerogenes]
Specific activity: 13.33 µmol/min/mg [Escherichia coli]; 20.83 µmol/min/mg [Klebsiella aerogenes]
Subunits: x * 175000 + x * 51500, SDS-PAGE [Klebsiella aerogenes]
Molecular weight: 51500 Da (x * 175000 + x * 51500, SDS-PAGE) [Klebsiella aerogenes]; 175000 Da (x * 175000 + x * 51500, SDS-PAGE) [Klebsiella aerogenes]
pH optimum: 7.8 (glutamine-dependent activity) [Klebsiella aerogenes]; 8 (glutamine-dependent activity) [Klebsiella aerogenes]; 9 (ammonia-dependent activity) [Klebsiella aerogenes]
Storage: 4°C, 200 mM potassium phosphate buffer, pH 7.6, 0.5 mM Na2EDTA [Klebsiella aerogenes]
Purification: using sonication, heat treatment, protamine sulfate precipitation, ammonium sulfate precipitation, gel filtration on G-50, column chromatography on DEAE-Sephadex and gel filtration on Sephadex G-200 and Sepharose 6B [Klebsiella aerogenes]

Rachim, M.A.; Nicholas, D.J.D. Glutamine synthetase and glutamate synthase from Sclerotinia Schlerotiorum (1985), Phytochemistry, 24, 2541-2548.
Organisms: Sclerotinia sclerotiorum
Natural substrates and products: L-glutamine + 2-oxoglutarate + NADPH -> L-glutamate + NADP+ (main route for assimilation of ammonium compounds)
Substrates and products: L-glutamine + 2-oxoglutarate + NADPH + H+ -> L-glutamate + NADP+
Cofactors: NADH (no activity with NADH); NADPH
Inhibitors (-): 2,2'-bipyridyl (88% inhibition at 10 mM); ADP; AMP; arginine (less than 45% inhibition); ATP (restricts activity by 47% at 5 mM); azaserine (68% inhibition at 1 mM); citrate (slight); D-glutamate; DL-methionine DL-sulfoximine; L-leucine (less than 45% inhibition); L-malate (40% inhibition at 5 mM); o-phenanthroline (complete inhibition at 10 mM); oxalate (48% inhibition at 5 mM); oxaloacetate; p-chloromercuribenzoate (complete inhibition at 0.1 mM); phenylalanine (78% inhibition at 10 mM); pyruvate; sodium arsenite (57% inhibition at 10 mM); succinate; valine (less than 45% inhibition)
KM: 0.035 mM for NADPH; 0.35 mM for alpha-ketoglutarate; 2.6 mM for L-glutamine
Specific activity: 7.6 µmol/min/mg (partially purified enzyme)
Purification: using ammonium sulfate fractionation, column chromatography on DEAE-cellulose and Blue-Sepharose

Carlberg, I.; Norlund, S. Purification and partial characterization of glutamate synthase from Rhodospirillum rubrum grown under nitrogen-fixing conditions (1991), Biochem. J., 279, 151-154.
Organisms: Rhodospirillum rubrum
Natural substrates and products: L-glutamine + 2-oxoglutarate + NADPH -> L-glutamate + NADP+ (main route for assimilation of ammonium compounds)
Substrates and products: L-glutamine + 2-oxoglutarate + NADPH + H+ -> L-glutamate + NADP+ (no activity with NH4+); NH3 + 2-oxoglutarate + NADPH + H+ -> L-glutamate + NADP+ (the activity with 10 mM NH4+ ions is less than 2% that with L-glutamine)
Cofactors: flavin (flavoenzyme); NADH (no activity with NADH); NADPH
Metals and ions: Iron (iron-sulfur protein)
Inhibitors (-): 6-diazo-5-oxo-L-norleucine (35% inhibition at 0.0025 mM, when reaction is initiated with 0.5 mM L-glutamine, 73% inhibition at 0.0025 mM, when reaction is initiated with 2.5 mM 2-oxoglutarate); azaserine (38% inhibition at 0.0125 mM when reaction is initiated with 0.5 mM L-glutamine and 69% inhibition at 0.0125 mM when reaction is initiated with 2.5 mM 2-oxoglutarate); L-aspartate; L-methionine; NADP+ (competitive inhibitor with NADPH, 54% inhibition at 1 mM)
KM: 0.01 mM for 2-oxoglutarate; 0.016 mM for NADPH; 0.065 mM for L-glutamine
Specific activity: 21 µmol/min/mg
Subunits: x * 152000 + x * 53000, SDS-PAGE
Molecular weight: 53000 Da (x * 152000 + x * 53000, SDS-PAGE); 152000 Da (x * 152000 + x * 53000, SDS-PAGE); 800000 Da (gel filtration, presence of Cl-)
Purification: using ammonium sulfate precipitation and column chromatography on DEAE-Sepharose, 2',5'-ADP-Sepharose and Sephacryl S-300

Vanoni, M.A.; Verzotti, E.; Zanetti, G.; Curti, B. Properties of the recombinant beta subunit of glutamate synthase (1996), Eur. J. Biochem., 236, 937-946.
Organisms: Azospirillum brasilense
Substrates and products: ferricyanide + NADPH + H+ <=> ferrocyanide + NADP+; iodonitrotetrazolium + NADPH + H+ <=> reduced iodonitrotetrazolium + NADP+; L-glutamine + 2-oxoglutarate + NADPH + H+ -> L-glutamate + NADP+; menadione + NADPH + H+ <=> menadiol + NADP+; the enzyme beta subunit is devoid of glutamate synthase activity in either direction at both pH 7.5 and 9.5, but it can oxidize NADPH and transfer electrons to synthetic electron acceptors like iodonitrotetrazolium, ferricyanide, menadione, dichloroindophenol, the beta subunit is highly specific toward NADPH, the rate of oxidation of NADH in the presence of electron acceptors is less than 5% of that measured with NADPH
Cofactors: flavin (flavoenzyme); flavin (the beta subunit contains the binding site for FAD, 0.83 mol FAD per mol beta subunit); the enzyme contains three distinct ion-sulfur centers per alphabeta protomer; NADPH (the beta subunit contains the NADPH binding site of the enzyme)
Metals and ions: Iron (iron-sulfur protein)
Inhibitors (-): 2'-phosphoadenosine-5'-diphospho-5'-beta-D-ribose (for the NADPH: acceptor oxidoreductase activity of the beta subunit of the enzyme, uncompetitive inhibition with ferricyanide or iodonitrotetrazolium as substrate, competitive inhibition with NADPH as substrate)
Ki: 0.021 mM for 2'-phosphoadenosine-5'-diphospho-5'-beta-D-ribose (for the NADPH:acceptor oxidoreductase activity of the beta subunit of the enzyme, substrate: NADPH, cosubstrate: ferricyanide); 0.08 mM for 2'-phosphoadenosine-5'-diphospho-5'-beta-D-ribose (for the NADPH:acceptor oxidoreductase activity of the beta subunit of the enzyme, substrate: NADPH, cosubstrate: iodonitrotetrazolium); 0.18 mM for 2'-phosphoadenosine-5'-diphospho-5'-beta-D-ribose (for the NADPH:acceptor oxidoreductase activity of the beta subunit of the enzyme, substrate: ferricyanide, cosubstrate: NADPH); 0.495 mM for 2'-phosphoadenosine-5'-diphospho-5'-beta-D-ribose (for the NADPH:acceptor oxidoreductase activity of the beta subunit of the enzyme, substrate: iodonitrotetrazolium, cosubstrate: NADPH)
KM: 0.0035 mM for NADPH (of NADPH: acceptor oxidoreductase activity of the beta subunit of the enzyme, acceptor: iodonitrotetrazolium); 0.0098 mM for NADPH (of NADPH: acceptor oxidoreductase activity of the beta subunit of the enzyme, acceptor: menadione); 0.0118 mM for NADPH (of NADPH: acceptor oxidoreductase activity of the beta subunit of the enzyme, acceptor: ferricyanide); 0.035 mM for menadione (of NADPH: acceptor oxidoreductase activity of the beta subunit of the enzyme); 0.05 mM for iodonitrotetrazolium (of NADPH: acceptor oxidoreductase activity of the beta subunit of the enzyme); 0.14 mM for ferricyanide (of NADPH: acceptor oxidoreductase activity of the beta subunit of the enzyme)
kcat: 18.3 s-1 for NADPH (of NADPH:acceptor oxidoreductase activity of the beta subunit of the enzyme, co-substrate: iodonitrotetrazolium, inhibitor: 2'-phosphoadenosine-5'-diphospho-5'-beta-D-ribose); 20 s-1 for iodonitrotetrazolium (of NADPH:acceptor oxidoreductase activity of the beta subunit of the enzyme, co-substrate: NADPH, inhibitor: 2'-phosphoadenosine-5'-diphospho-5'-beta-D-ribose); 25.3 s-1 for menadione (of NADPH:acceptor oxidoreductase acitivity of the beta subunit of the enzyme); 30.8 s-1 for NADPH (of NADPH:acceptor oxidoreductase activity of the beta subunit of the enzyme, co-substrate: ferricyanide, inhibitor: 2'-phosphoadenosine-5'-diphospho-5'-beta-D-ribose); 32 s-1 for iodonitrotetrazolium (of NADPH:acceptor oxidoreductase acitivity of the beta subunit of the enzyme); 39.5 s-1 for ferricyanide (of NADPH:acceptor oxidoreductase activity of the beta subunit of the enzyme, co-substrate: NADPH, inhibitor: 2'-phosphoadenosine-5'-diphospho-5'beta-D-ribose); 41.9 s-1 for ferricyanide (of NADPH:acceptor oxidoreductase acitivity of the beta subunit of the enzyme)
Cloning: production of the beta subunit in Escherichia coli
Purification: of the recombinant enzyme beta subunit, using ammonium sulfate fractionation, affinity chromatography on Reactive Red, ultrafiltration and column chromatography on Ultrogel AcA 54

Jongsareejit, B.; Rahman, R.N.Z.A.; Fujiwara, S.; Imanaka, T. Gene cloning, sequencing and enzymic properties of glutamate synthase from the hyperthermophilic archaeon Pyrococcus sp. KOD1 (1997), Mol. Gen. Genet., 254, 635-642.
Organisms: Pyrococcus sp.
Substrates and products: L-glutamine + 2-oxoglutarate + NADPH + H+ -> L-glutamate + NADP+; NH3 + 2-oxoglutarate + NADPH + H+ -> L-glutamate + NADP+
Cofactors: NADPH
Specific activity: 1910 µmol/min/mg
Subunits: tetramer (4 * 53000, SDS-PAGE)
Molecular weight: 53000 Da (4 * 53000, SDS-PAGE); 205000 Da (gel filtration)
pH optimum: 6.5 (optimum for both NH3-dependent and L-glutamine-dependent reaction)
Temperature optimum: 80 °C (glutamine-dependent reaction); 90 °C (NH3-dependent reaction)
Cloning: the gltA gene encoding the enzyme overexpressed in Escherichia coli
Purification: using heat treatment, anion-exchange column chromatography on HiTrap Q and cation exchange column chromatography on Resources S

Vanoni, M.A.; Fischer, F.; Ravasio, S.; Verzotti, E.; Edmondson, D.E.; Hagen, W.R.; Zanetti, G.; Curti, B. The recombinant alpha subunit of glutamate synthase: spectroscopic and catalytic properties (1998), Biochemistry, 37, 1828-1838.
Organisms: Azospirillum brasilense
Substrates and products: L-glutamine + 2-oxoglutarate + NADPH + H+ -> L-glutamate + NADP+; the alpha subunit catalyzes the synthesis of glutamate from L-glutamine and 2-oxoglutarate, provided that a reducing system is present, reducing system: dithionite and methyl viologen
Cofactors: flavin (the alpha subunit contains FMN as flavin cofactor, 0.94 FMN bound per alpha subunit); flavin (the beta subunit contains the binding site for FAD, 0.83 mol FAD per mol beta subunit); the alpha subunit contains the [3Fe-4S] cluster of the enzyme; NADPH (the beta subunit contains the NADPH binding site of the enzyme)
Inhibitors (-): 3-Aminopyridine adenine dinucleotide phosphate (good inhibitor of the holoenzyme, competitive with respect to NADPH); iodonitrotetrazolium (inhibitor of the L-glutamate:iodonitrotetrazolim oxidoreductase activity of the alpha subunit at concentrations above 0.1 mM)
Ki: 0.0024 mM for 3-Aminopyridine adenine dinucleotide phosphate (inhibitor of the holoenzyme, competitive with NADPH)
Cloning: production of the alpha and beta subunits in Escherichia coli
Purification: of the alpha subunit, using column chromatography on Q-Sepharose and Ultrogel AcA34

Morandi, P.; Valzasina, B.; Colombo, C.; Curti, B.; Vanoni, M.A. Glutamate Synthase: Identification of the NADPH-Binding Site by Site-Directed Mutagenesis (2000), Biochemistry, 39, 727-735.
Organisms: Azospirillum brasilense
Substrates and products: L-glutamine + 2-oxoglutarate + NADPH + H+ -> L-glutamate + NADP+
Cofactors: flavin (0.86 mol FAD per mol of mutant beta subunit, 0.83 mol FAD per mol of the wild type species); NADPH (the C-terminal potential ADP-binding fold of the beta subunit is the NADPH-binding site of the enzyme)
Inhibitors (-): 2'-phosphoadenosine-5'-diphospho-5'-beta-D-ribose (inhibitor of the NADPH:iodonitrotetrazolium oxidoreductase reaction of the G298A-beta subunit, competitive with respect to NADPH); 3-Aminopyridine adenine dinucleotide phosphate (inhibitor of the NADPH:iodonitrotetrazolium oxidoreductase reaction of the G298A-beta subunit, competitive with respect to NADPH); NADP+ (inhibitor of the NADPH:iodonitrotetrazolium oxidoreductase reaction of the G298A-beta subunit, competitive with respect to NADPH)
Ki: 0.0112 mM for 3-Aminopyridine adenine dinucleotide phosphate (inhibitor of the NADPH: iodonitrotetrazolium oxidoreductase reaction of wild type-beta subunit); 0.0227 mM for 2'-phosphoadenosine-5'-diphosphoribose (inhibitor of the NADPH: iodonitrotetrazolium oxidoreductase reaction of wild type-beta subunit); 0.037 mM for NADP+ (inhibitor of the NADPH: iodonitrotetrazolium oxidoreductase reaction of G298A-beta subunit); 0.128 mM for 3-Aminopyridine adenine dinucleotide phosphate (inhibitor of the NADPH: iodonitrotetrazolium oxidoreductase reaction of G298A-beta subunit); 0.233 mM for 2'-phosphoadenosine-5'-diphosphoribose (inhibitor of the NADPH: iodonitrotetrazolium oxidoreductase reaction of G298A-beta subunit)
KM: 0.084 mM for NADPH (of NADPH: iodonitrotetrazolium oxidoreductase activity of the G298A-beta subunit)
Variants: G298A (mutant with an approximately 10fold decrease of the affinity of the enzyme for pyridine nucleotides with little or no effect on the rate of the enzyme reduction by NADPH, maintains the ability to bind NADPH and FAD, is catalytically active in the NADPH:iodonitrotetrazolium oxidoreductase reaction and has a monomeric state, mutation leads to production of insoluble protein under conditions that yield large amounts of soluble wild-type enzyme and to production of smaller amounts of enzyme)
Cloning: production of the G298A-beta subunit in Escherichia coli
Purification: of the G298A-beta subunit, using column chromatography on Reactive Red or Amicon Red resins and gel filtration on Ultrogel AcA 34

Stabile, H.; Curti, B.; Vanoni, M.A. Functional properties of recombinant Azospirillum brasilense glutamate synthase, a complex iron-sulfur flavoprotein (2000), Eur. J. Biochem., 267, 2720-2730.
Organisms: Azospirillum brasilense
Substrates and products: L-glutamine + 2-oxoglutarate + NADPH + H+ -> L-glutamate + NADP+; the recombinant enzyme has diaphorase activity, it can oxidize NADPH and transfer electrons to synthetic electron acceptors like iodonitrotetrazolium and ferricyanide
Cofactors: flavin (flavoenzyme); flavin (contains FAD and FMN); flavin (0.83 mol FAD and 0.86 mol FMN per mol alphabeta protomer); the enzyme contains three different iron-sulfur clusters, one 3Fe-4S center on the alpha subunit and two 4Fe-4S clusters of unknown location, 11.7 mol sulfur per mol alphabeta protomer; NADPH
Metals and ions: Iron (iron-sulfur protein); Iron (contains 12.05 mol Fe2+ per mol alphabeta protomer)
Inhibitors (-): 2',5'-diphosphoadenylic acid (competitive inhibitor with respect to NADPH); 2'-phosphoadenosine-5'-diphospho-5'-beta-D-ribose; 2'-phosphoadenylic acid (competitive inhibitor with respect to NADPH); 3-Aminopyridine adenine dinucleotide phosphate; acetyl-NADP+; NADP+; thio-NADP+
Ki: 0.00023 mM for thio-NADP+; 0.0024 mM for 3-Aminopyridine adenine dinucleotide phosphate; 0.0028 mM for 2'-phosphoadenosine 5'-diphospho-5-beta-D-ribose; 0.0058 mM for acetyl-NADP+; 0.0059 mM for NADP+; 0.048 mM for 2',5'-diphosphoadenylic acid; 0.186 mM for 2'-phosphoadenylic acid
Specific activity: 17.9 µmol/min/mg
Molecular weight: 200000 Da (approximate value, the alphabeta protomeric form prevails at low protein concentration and at high ionic strength, gel filtration); 800000 Da (approximate value, the tetrameric form is found at high protein concentration and low ionic strength, gel filtration)
Cloning: expression of the holoenzyme in Escherichia coli
Purification: of the recombinant enzyme from overproducing Escherichia coli cells, using ion exchange chromatography on Q-Sepharose, gel filtration on Sephacryl S-300 and affinity chromatography on 2',5' ADP-Sepharose 4B colum

Ravasio, S.; Curti, B.; Vanoni, M.A. Determination of the Midpoint Potential of the FAD and FMN Flavin Cofactors and of the 3Fe-4S Cluster of Glutamate Synthase (2001), Biochemistry, 40, 5533-5541.
Organisms: Azospirillum brasilense
Substrates and products: L-glutamine + 2-oxoglutarate + NADPH + H+ -> L-glutamate + NADP+ (2-oxoglutarate promotes electron transfer from FAD to 3Fe-4S cluster of the holoenzyme)
Cofactors: flavin (flavoenzyme); flavin (contains FAD and FMN); flavin (ratio FAD: FMN is 1); midpoint potential value of the FMN cofactor: approximately -240 mV, midpoint potential value of the 3Fe-4S cluster: approximately -270 mV, midpoint potential value of the FAD cofactor: approximately -340 mV for the beta subunit and -300 mV for the holoenzyme; NADPH
Metals and ions: Iron (iron-sulfur protein)

Ravasio, S.; Dossena, L.; Martin-Figueroa, E.; Florencio, F.J.; Mattevi, A.; Morandi, P.; Curti, B.; Vanoni, M.A. Properties of the recombinant ferredoxin-dependent glutamate synthase of Synechocystis PCC6803. Comparison with the Azospirillum brasilense NADPH-dependent enzyme and its isolated alpha subunit (2002), Biochemistry, 41, 8120-8133.
Organisms: Azospirillum brasilense
Substrates and products: L-glutamine + 2-oxoglutarate + NADPH + H+ -> L-glutamate + NADP+
Cofactors: flavin (flavoenzyme); flavin (contains FAD and FMN); NADPH
Metals and ions: Iron (iron-sulfur protein)
KM: 0.23 mM for L-glutamine (holoenzyme, buffer: Hepes, pH 8.5 or 7.5); 0.63 mM for L-glutamine (alpha subunit, buffer: Hepes, pH 7.5); 0.73 mM for L-glutamine (holoenzyme, buffer: CAPS, pH 9.5); 0.92 mM for L-glutamine (alpha subunit, buffer: Hepes, pH 8.5); 1.5 mM for L-glutamine (alpha subunit, buffer: CAPS, pH 9.5)
Cloning: overproduction of the holoenzyme and of the alpha subunit in Escherichia coli

Agnelli, P.; Dossena, L.; Colombi, P.; Mulazzi, S.; Morandi, P.; Tedeschi, G.; Negri, A.; Curti, B.; Vanoni, M.A. The unexpected structural role of glutamate synthase [4Fe-4S](+1,+2) clusters as demonstrated by site-directed mutagenesis of conserved C residues at the N-terminus of the enzyme beta subunit (2005), Arch. Biochem. Biophys., 436, 355-366.
Organisms: Azospirillum brasilense
Variants: C47A (beta subunit, no significant effect on NADPH:iodonitrotetrazolium oxidoreductase activity of subunit, complete loss of activity of enzyme); C50A (beta subunit, no significant effect on NADPH:iodonitrotetrazolium oxidoreductase activity of subunit, complete loss of activity of enzyme); C55A (beta subunit, no significant effect on NADPH:iodonitrotetrazolium oxidoreductase activity of subunit, complete loss of activity of enzyme); C59A (beta subunit, no significant effect on NADPH:iodonitrotetrazolium oxidoreductase activity of subunit, complete loss of activity of enzyme)
Subunits: x * alpha subunit, 162000, + x * beta subunit, 52300, SDS-PAGE
Purification: recombuinant enzyme and isolated beta subunit

Stutz, H.E.; Reid, S.J. GltX from Clostridium saccharobutylicum NCP262: glutamate synthase or oxidoreductase? (2004), Biochim. Biophys. Acta, 1676, 71-82.
Organisms: Clostridium saccharobutylicum, Clostridium saccharobutylicum NCP262
Substrates and products: metronidazole + NADP+ -> ? + NADPH [Clostridium saccharobutylicum, Clostridium saccharobutylicum NCP262]
Subunits: x * 46000, deduced from gene sequence [Clostridium saccharobutylicum]
Molecular weight: 46000 Da (x * 46000, deduced from gene sequence) [Clostridium saccharobutylicum]

Petoukhov, M.V.; Svergun, D.I.; Konarev, P.V.; Ravasio, S.; van den Heuvel, R.H.; Curti, B.; Vanoni, M.A. Quaternary structure of Azospirillum brasilense NADPH-dependent glutamate synthase in solution as revealed by synchrotron radiation x-ray scattering (2003), J. Biol. Chem., 278, 29933-29939.
Organisms: Azospirillum brasilense
Subunits: analysis by synchrotron radiation x-ray solution scattering, alpha subunit and alphabeta holoenzyme are tetrameric in solution, beta subunit is a mixture of monomers and dimers. The (alphabeta)4 holoenzyme is similar to the tetrameric alpha4 complex with the beta subunits occupying the periphery, thus allowing independent catalytic activities of the alphabeta protomers

Coiro, V.M.; Di Nola, A.; Vanoni, M.A.; Aschi, M.; Coda, A.; Curti, B.; Roccatano, D. Molecular dynamics simulation of the interaction between the complex iron-sulfur flavoprotein glutamate synthase and its substrates (2004), Protein Sci., 13, 2979-2991.
Organisms: Azospirillum brasilense
Subunits: modelling of unliganded alpha subunit as well as in complex with L-glutamine and 2-oxoglutarate, subunit exists in a catalytically inactive conformation unable to bind glutamine, and in a catalytically competent conformation, which is stabilized by the glutamine substrate. Binding of L-methionine sulfone causes a coordinated rigid-body motion that results in the inactive conformation

Saum, S.H.; Sydow, J.F.; Palm, P.; Pfeiffer, F.; Oesterhelt, D.; Mueller, V. Biochemical and molecular characterization of the biosynthesis of glutamine and glutamate, two major compatible solutes in the moderately halophilic bacterium Halobacillus halophilus (2006), J. Bacteriol., 188, 6808-6815.
Organisms: Halobacillus halophilus
Substrates and products: L-glutamine + 2-oxoglutarate + NADPH -> L-glutamate + NADP+
Cofactors: NADPH
Metals and ions: expression is not salt dependent, nor is the corresponding enzymatic activity detectable in cell extracts of cells grown at different salinities
Specific activity: glutamate synthase activity in cell extracts rarely detectable
Application: molecular biology (GltA shows 73% identity to the corresponding protein of Oceanobacillus iheyensis); molecular biology (GltB1 shows 74% identity to the corresponding protein of Oceanobacillus iheyensis); molecular biology (GltB2 shows 73% identity to the glutamate synthase of Geobacillus kaustophilus)

Chung, T.W.; Lee, D.I.; Kim, D.S.; Jin, U.H.; Park, C.; Kim, J.G.; Kim, M.G.; Ha, S.D.; Kim, K.S.; Lee, K.H.; Kim, K.Y.; Chung, D.H.; Kim, C.H. Molecular cloning and characterization of a large subunit of Salmonella typhimurium glutamate synthase (GOGAT) gene in Escherichia coli (2006), J. Microbiol., 44, 301-310.
Organisms: Salmonella enterica subsp. enterica serovar Typhimurium
Molecular weight: 170000 Da (SDS-PAGE)
Cloning: expression in GOGAT large subunit-deficient Escherichia coli JRG72 mutants
Application: molecular biology (sequence identity between Salmonella typhimurium and Escherichia coli GOGAT is 91%, Salmonella typhimurium GOGAT region can complement an Escherichia coli mutant defective in GOGAT)

Suzuki, A.; Knaff, D.B. Glutamate synthase: structural, mechanistic and regulatory properties, and role in the amino acid metabolism (2005), Photosynth. Res., 83, 191-217.
Organisms: Acidithiobacillus ferrooxidans, Archaeoglobus fulgidus, Azospirillum brasilense, Bacillus subtilis, Escherichia coli, Klebsiella aerogenes, no activity in Arabidopsis thaliana, Priestia megaterium, Pyrococcus sp., Pyrococcus sp. KOD1, Rhodospirillum rubrum, Methanocaldococcus jannaschii, Methanococcus thermoautotrophicum, Pseudomonas aeruginosa, Rhizobium etli, Salmonella enterica subsp. enterica serovar Typhimurium
Subunits: heterodimer [Priestia megaterium, Klebsiella aerogenes, Rhodospirillum rubrum, Acidithiobacillus ferrooxidans, Rhizobium etli, Bacillus subtilis, Escherichia coli, Azospirillum brasilense, Salmonella enterica subsp. enterica serovar Typhimurium]

Vanoni, M.A.; Dossena, L.; van den Heuvel, R.H.; Curti, B. Structure-function studies on the complex iron-sulfur flavoprotein glutamate synthase: the key enzyme of ammonia assimilation (2005), Photosynth. Res., 83, 219-238.
Organisms: Azospirillum brasilense
Substrates and products: L-glutamine + 2-oxoglutarate + NADPH -> L-glutamate + NADP+
Cofactors: FAD; FMN
Metals and ions: Iron (contains three different iron-sulfur clusters)
Inhibitors (-): L-DON; L-methionine sulfone (reversible inhibitor)
Subunits: tetramer (gel filtration, aggregation state of NADPH-GltS alphabeta holoenzyme)

Hemmilä, I.A.; Mäntsälä, P.I. Inactivation of glutamate dehydrogenase and glutamate synthase from Bacillus megaterium by phenylglyoxal, butane-2,3-dione and pyridoxal 5'-phosphate (1978), Biochem. J., 173, 53-58.
Organisms: Priestia megaterium
Substrates and products: L-glutamine + 2-oxoglutarate + NADPH -> L-glutamate + NADP+
Inhibitors (-): Butane-2,3-dione (slight inactivation); Phenylglyoxal (at 3 mM pyridoxal 5'-phosphate glutamine-dependent glutamate synthase is inactivated by about 50% within 10 min. This inactivation is not prevented by 2-oxoglutarate)

Cottevieille, M.; Larquet, E.; Jonic, S.; Petoukhov, M.V.; Caprini, G.; Paravisi, S.; Svergun, D.I.; Vanoni, M.A.; Boisset, N. The subnanometer resolution structure of the glutamate synthase 1.2-MDa hexamer by cryoelectron microscopy and its oligomerization behavior in solution: functional implications (2008), J. Biol. Chem., 283, 8237-8249.
Organisms: Azospirillum brasilense
Substrates and products: L-glutamine + 2-oxoglutarate + NADPH + H+ -> L-glutamate + NADP+
KM: 0.175 mM for NADPH (dimeric enzyme, at 25°C in 50 mM HEPES/KOH buffer, pH 7.5, 1 M NaCl, in the presence of 10 mM L-glutamine, and 5 mM 2-oxoglutarate); 0.23 mM for 2-oxoglutarate (dimeric enzyme, at 25°C in 50 mM HEPES/KOH buffer, pH 7.5, 1 M NaCl, in the presence of 10 mM L-glutamine, and 0.1 mM NADPH); 0.245 mM for NADPH (hexameric enzyme, at 25°C in 50 mM HEPES/KOH buffer, pH 7.5, 1 M NaCl, in the presence of 10 mM L-glutamine, and 5 mM 2-oxoglutarate); 0.69 mM for L-glutamine (dimeric enzyme, at 25°C in 50 mM HEPES/KOH buffer, pH 7.5, 1 M NaCl, in the presence of 2.5 mM 2-oxoglutarate, and 0.1 mM NADPH); 0.75 mM for 2-oxoglutarate (hexameric enzyme, at 25°C in 50 mM HEPES/KOH buffer, pH 7.5, 1 M NaCl, in the presence of 10 mM L-glutamine, and 0.1 mM NADPH); 2.1 mM for L-glutamine (hexameric enzyme, at 25°C in 50 mM HEPES/KOH buffer, pH 7.5, 1 M NaCl, in the presence of 2.5 mM 2-oxoglutarate, and 0.1 mM NADPH)
Subunits: homodimer (2 * 200000, cryoelectron microscopy and small angle X-ray scattering); homohexamer (6 * 200000, cryoelectron microscopy and small angle X-ray scattering, the hexamer exhibits a concentration-dependent equilibrium with monomers and dimers, in solution the hexamer is destabilized by high ionic strength and to a lower extent by the reaction product NADP+)
Molecular weight: 200000 Da (2 * 200000, cryoelectron microscopy and small angle X-ray scattering); 200000 Da (6 * 200000, cryoelectron microscopy and small angle X-ray scattering, the hexamer exhibits a concentration-dependent equilibrium with monomers and dimers, in solution the hexamer is destabilized by high ionic strength and to a lower extent by the reaction product NADP+)
Cloning: expressed in Escherichia coli BL21 (DE3) cells

Jeelani, G.; Husain, A.; Sato, D.; Ali, V.; Suematsu, M.; Soga, T.; Nozaki, T. Two atypical L-cysteine-regulated NADPH-dependent oxidoreductases involved in redox maintenance, L-cystine and iron reduction, and metronidazole activation in the enteric protozoan Entamoeba histolytica (2010), J. Biol. Chem., 285, 26889-26899.
Organisms: Entamoeba histolytica, Entamoeba histolytica HM1:IMSS cl 6
Substrates and products: the FAD and 2[4Fe-4S]-containing enzyme does not act as glutamate synthase, which is supported by phylogenetic analyses. Rather, it catalyzes the NADPH-dependent reduction of oxygen to hydrogen peroxide and L-cystine to L-cysteine and also function as ferric and ferredoxin-NADP+ reductase. EhNO1 and EhNO2 show notable differences in substrate specificity and catalytic efficiency. EhNO1 has lower Km and higher kcat/Km values for ferric ion and ferredoxin than EhNO2, whereas EhNO2 prefers L-cystine as a substrate. EhNO1 and EhNO2 also reduce metronidazole [Entamoeba histolytica, Entamoeba histolytica HM1:IMSS cl 6]
Cofactors: FAD [Entamoeba histolytica]; NADPH [Entamoeba histolytica]
Metals and ions: Fe2+ (2[4Fe-4S]-containing enzyme) [Entamoeba histolytica]
Function: physiological function (the small subunit-like protein of glutamate synthase might play an important role in redox maintenance, L-cysteine/L-cystine homeostasis, iron reduction, and the activation of metronidazole) [Entamoeba histolytica]
Source tissue: trophozoite [Entamoeba histolytica]
pH optimum: 7.5 (assay at) [Entamoeba histolytica]
Temperature optimum: 37 °C (assay at) [Entamoeba histolytica]
Cloning: DNA and amino acid sequence determination and analysis, sequence comparison, quantitative real-time PCR expression analysis, recombinant expression in Escherichia coli strain BL21(DE3) [Entamoeba histolytica]

Dincturk, H.B.; Cunin, R.; Akce, H.; Microbiol. Res. 166, 294-303 (2011) Expression and functional analysis of glutamate synthase small subunit-like proteins from archaeon Pyrococcus horikoshii
Organisms: Pyrococcus horikoshii
Natural substrates and products: L-glutamate + NADP+ + H2O -> NH3 + 2-oxoglutarate + NADPH + H+; NH3 + 2-oxoglutarate + NADPH + H+ -> L-glutamate + NADP+ + H2O
Substrates and products: assay with artificial eelectron acceptor iodonitrotetrazolium chloride
Cofactors: NADP+; NADPH
KM: steady-state kinetic analysis, overview; 0.042 mM for NADPH (pH 7.5, 37°C, pGLTY2); 0.11 mM for NADPH (pH 7.5, 70°C, pGLTY2); 6.42 mM for NADPH (pH 7.5, 37°C, pGLTZ); 16.3 mM for NADPH (pH 7.5, 70°C, pGLTZ)
kcat: 2.28 s-1 for NADPH (pH 7.5, 37°C, pGLTY2); 6.42 s-1 for NADPH (pH 7.5, 37°C, pGLTZ); 16.3 s-1 for NADPH (pH 7.5, 70°C, pGLTZ); 26.8 s-1 for NADPH (pH 7.5, 70°C, pGLTY2)
Function: evolution (phylogenetic and molecular evolutionary analyses); physiological function (key enzyme in the early stages of ammonia assimilation in bacteria, algae and plants, catalyzing the reductive transamidation of the amido nitrogen from glutamine to 2-oxoglutarate to form two molecules of glutamate)
Subunits: x * 51900, pGLTY2, SDS-PAGE, x * 52000, pGLTY1, SDS-PAGE; x * 52400, SDS-PAGE
Molecular weight: 51900 Da (x * 51900, pGLTY2, SDS-PAGE, x * 52000, pGLTY1, SDS-PAGE); 52000 Da (x * 51900, pGLTY2, SDS-PAGE, x * 52000, pGLTY1, SDS-PAGE); 52400 Da (x * 52400, SDS-PAGE)
pH optimum: 7.5 (assay at)
Temperature optimum: 37 °C (assay at); 70 °C
Temperature range: 37-70 °C
Thermal stability: 70-100 °C (purified enzyme, 10 min, stable up to 90°C); 100 °C (purified enzyme, 10 min, loss of activity)
Cloning: gene PH0876, DNA and amino acid sequence determination and analysis, phylogenetic analysis, expression in Escherichia coli strain Rosetta (DE3); gene PH1873, DNA and amino acid sequence determination and analysis, phylogenetic analysis, expression in Escherichia coli strain Rosetta (DE3)

Enzyme: EC 1.4.1.13: glutamate synthase (NADPH).
Stutz 2004, Protein: gltX (Q841S7) [Clostridium saccharobutylicum, Clostridium saccharobutylicum NCP262]
Petoukhov 2003, Protein: gltB (Q05755)
Saum 2006, Protein: gltB2 (Q0E5H3), gltB1 (Q0E5H4), gltA (Q0E5H5) (gltB2 (Q0E5H3): strain DSMZ 2266T; gltB1 (Q0E5H4): strain DSMZ 2266T; gltA (Q0E5H5): strain DSMZ 2266T)
Saum 2006, Names used: gltA; GltB1; GltB2
Chung 2006, Protein: Q9L694 (strain ATCC 14028)
Chung 2006, Names used: GOGAT
Suzuki 2005, Protein: Q56266, Q56267 [Acidithiobacillus ferrooxidans]; gltB (O29309) [Archaeoglobus fulgidus]; gltB (Q05755), gltD (Q05756), gltB (Q59084) [Azospirillum brasilense]; gltA (P39812) [Bacillus subtilis]; gltB (P09831), gltD (P09832) [Escherichia coli]; MJ1351 (Q58746) [Methanocaldococcus jannaschii]; MTH_206 (O26308) (alpha-subunit) [Methanococcus thermoautotrophicum]; gltB (P95456), gltD (P95457) [Pseudomonas aeruginosa]; gltD (Q9ZFB8), gltB (Q9ZFB9) [Rhizobium etli]; gltD (Q8ZLR3), gltB (Q8ZLR4) [Salmonella enterica subsp. enterica serovar Typhimurium]
Suzuki 2005, Names used: gltA [Priestia megaterium, Klebsiella aerogenes, Rhodospirillum rubrum, Bacillus subtilis]; gltB [Priestia megaterium, Klebsiella aerogenes, Rhodospirillum rubrum, Acidithiobacillus ferrooxidans, Rhizobium etli, Azospirillum brasilense, Pseudomonas aeruginosa, Salmonella enterica subsp. enterica serovar Typhimurium, Methanococcus thermoautotrophicum, Escherichia coli]; gltD [Escherichia coli, Azospirillum brasilense, Pseudomonas aeruginosa, Salmonella enterica subsp. enterica serovar Typhimurium, Acidithiobacillus ferrooxidans, Rhizobium etli]; NADPH-GOGAT [Pyrococcus sp., Priestia megaterium, Klebsiella aerogenes, Rhodospirillum rubrum, Acidithiobacillus ferrooxidans, Rhizobium etli, Bacillus subtilis, Methanocaldococcus jannaschii, Archaeoglobus fulgidus, Escherichia coli, Azospirillum brasilense, Pseudomonas aeruginosa, Salmonella enterica subsp. enterica serovar Typhimurium, Methanococcus thermoautotrophicum]
Vanoni 2005, Names used: NADPH-dependent glutamate synthase; NADPH-GltS
Cottevieille 2008, Protein: gltD (Q05756) (beta subunit)
Cottevieille 2008, Names used: GltS
Jeelani 2010, Protein: EHI_110520 (C4LUA1), EhNO2 (C8KIP3) (EHI_110520 (C4LUA1): EhNO1; EhNO2 (C8KIP3): EhNO2) [Entamoeba histolytica, Entamoeba histolytica HM1:IMSS cl 6]
Jeelani 2010, Names used: EhNO1 [Entamoeba histolytica]; EhNO2 [Entamoeba histolytica]; GOGAT [Entamoeba histolytica]
Dincturk 2011a, Protein: gltY (A0A171), B3FYT6 (gltY (A0A171): orf PH0876; B3FYT6: orf PH1873)
Dincturk 2011a, Names used: GOGAT; pGLTY1; pGLTY2; pGLTZ